Pathway: IMP biosynthesis via salvage pathway
Organism: Staphylococcus aureus (strain MRSA252)

Class: Purine metabolism

Sub-pathway: IMP from hypoxanthine
Step 1 of 1: Hypoxanthine-guanine phosphoribosyltransferase, gene hpt (SAR0511), UniProt Q6GJG1, EC 2.4.2.8
  hypoxanthine + 5-phospho-alpha-D-ribose 1-diphosphate => IMP + diphosphate [RHEA:17973]
  guanine + 5-phospho-alpha-D-ribose 1-diphosphate => GMP + diphosphate [RHEA:25424]
  Cofactors: Mg(2+)
  Location: Cytoplasm
  Function: Purine salvage pathway enzyme that catalyzes the transfer of the ribosyl-5-phosphate group from 5-phospho-alpha-D-ribose 1-diphosphate (PRPP) to the N9 position of the 6-oxopurines hypoxanthine and guanine to form the corresponding ribonucleotides IMP (inosine 5'-monophosphate) and GMP (guanosine 5'-monophosphate), with the release of PPi.
  Evidence for the pathway: by similarity
